4-methoxy-17beta-estradiol + UDP-alpha-D-glucuronate = 4-methoxy-17beta-estradiol 3-O-(beta-D-glucuronate) + UDP + H(+)
Rhea reaction RHEA:53080

Left side:
- 4-methoxy-17beta-estradiol [4-methoxy-17β-estradiol]: CHEBI:136975; formula C19H26O3, charge 0; SMILES COc1c(O)ccc2c1CC[C@@H]1[C@@H]2CC[C@]2(C)[C@@H](O)CC[C@@H]12
- UDP-alpha-D-glucuronate [UDP-α-D-glucuronate(3−)]: CHEBI:58052; formula C15H19N2O18P2, charge -3; SMILES O=C([O-])[C@H]1O[C@H](OP(=O)([O-])OP(=O)([O-])OC[C@H]2O[C@@H](n3ccc(=O)[nH]c3=O)[C@H](O)[C@@H]2O)[C@H](O)[C@@H](O)[C@@H]1O
Right side:
- 4-methoxy-17beta-estradiol 3-O-(beta-D-glucuronate) [4-methoxy-17β-estradiol 3-O-(β-D-glucuronide)(1−)]: CHEBI:136976; formula C25H33O9, charge -1; SMILES COc1c(O[C@@H]2O[C@H](C(=O)[O-])[C@@H](O)[C@H](O)[C@H]2O)ccc2c1CC[C@@H]1[C@@H]2CC[C@]2(C)[C@@H](O)CC[C@@H]12
- UDP [UDP(3−)]: CHEBI:58223; formula C9H11N2O12P2, charge -3; SMILES O=c1ccn([C@@H]2O[C@H](COP(=O)([O-])OP(=O)([O-])[O-])[C@@H](O)[C@H]2O)c(=O)[nH]1
- H(+) [hydron]: CHEBI:15378; formula H, charge 1; SMILES [H+]
Reaction SMILES (left to right): [H][C@@]12CCC3=C(\C=C\C(O)=C/3OC)[C@@]1([H])CC[C@]1(C)[C@@H](O)CC[C@@]21[H].O=C1C=CN([C@@H]2O[C@H](COP(=O)([O-])OP(=O)([O-])O[C@H]3O[C@H](C(=O)[O-])[C@@H](O)[C@H](O)[C@H]3O)[C@@H](O)[C@H]2O)C(=O)N1>>[H][C@@]12CCC3=C(C=CC(O[C@@H]4O[C@H](C(=O)[O-])[C@@H](O)[C@H](O)[C@H]4O)=C3OC)[C@@]1([H])CC[C@]1(C)[C@@H](O)CC[C@@]21[H].O=C1C=CN([C@@H]2O[C@H](COP(=O)([O-])OP(=O)([O-])[O-])[C@@H](O)[C@H]2O)C(=O)N1.[H+]
Status: approved, chemically balanced.
Gene Ontology function: GO:0015020 glucuronosyltransferase activity
Specific form of: alcohol glucuronate acceptor + UDP-alpha-D-glucuronate = a beta-D-glucuronoside + UDP + H(+) (RHEA:63692)

Enzymes curated in Swiss-Prot (2 proteins, 2 organisms):
- Homo sapiens (Human): UGT1A8, UDP-glucuronosyltransferase 1A8 (Q9HAW9; physiological direction left-to-right; experimental; PMID:15472229)
- Rattus norvegicus (Rat): Ugt1a8, UDP-glucuronosyltransferase 1A8 (Q64634; physiological direction left-to-right; by similarity)

Literature: PMID:15472229
